Relations of Homo sapiens RGS7 in INOH, through Pathway Commons
Pathway Commons derived these pairs by rule from the database's reactions. Any PMIDs belong to those reactions, and may not test the pair. Where INOH names a whole class, such as kinases, every member is listed, tested or not.

RGS7 is in a complex with GNAI1 [PMID 14762218]; GNAI2 [PMID 14762218]; GNAQ [PMID 14762218]; GNAS [PMID 14762218].